Hydrogen Peroxide
Tigriopus japonicus, Comparative Toxicogenomics Database, MeSH D006861

Hydrogen Peroxide affects the expression of mRNA:
- GSR (PMID 17079028)
